Organism: Homo sapiens

Regulation collected from pathway and interaction resources:
BIRC6+RPS27A complex activates [this gene product] [SIGNOR; PMID 34199813]
BIRC6+UBA52 complex activates [this gene product] [SIGNOR; PMID 34199813]
BIRC6+UBB complex activates [this gene product] [SIGNOR; PMID 34199813]
BIRC6+UBC complex activates [this gene product] [SIGNOR; PMID 34199813]
RPS27A+UBE2A complex activates [this gene product] [SIGNOR; PMID 34199813]
RPS27A+UBE2B complex activates [this gene product] [SIGNOR; PMID 34199813]
RPS27A+UBE2C complex activates [this gene product] [SIGNOR; PMID 34199813]
RPS27A+UBE2D1 complex activates [this gene product] [SIGNOR; PMID 34199813]
RPS27A+UBE2D2 complex activates [this gene product] [SIGNOR; PMID 34199813]
RPS27A+UBE2D3 complex activates [this gene product] [SIGNOR; PMID 34199813]
RPS27A+UBE2D4 complex activates [this gene product] [SIGNOR; PMID 34199813]
RPS27A+UBE2E1 complex activates [this gene product] [SIGNOR; PMID 34199813]
RPS27A+UBE2E2 complex activates [this gene product] [SIGNOR; PMID 34199813]
RPS27A+UBE2E3 complex activates [this gene product] [SIGNOR; PMID 34199813]
RPS27A+UBE2G1 complex activates [this gene product] [SIGNOR; PMID 34199813]
RPS27A+UBE2G2 complex activates [this gene product] [SIGNOR; PMID 34199813]
RPS27A+UBE2H complex activates [this gene product] [SIGNOR; PMID 34199813]
RPS27A+UBE2I complex activates [this gene product] [SIGNOR; PMID 34199813]
RPS27A+UBE2J1 complex activates [this gene product] [SIGNOR; PMID 34199813]
RPS27A+UBE2J2 complex activates [this gene product] [SIGNOR; PMID 34199813]
RPS27A+UBE2K complex activates [this gene product] [SIGNOR; PMID 34199813]
RPS27A+UBE2L3 complex activates [this gene product] [SIGNOR; PMID 34199813]
RPS27A+UBE2L5 complex activates [this gene product] [SIGNOR; PMID 34199813]
RPS27A+UBE2L6 complex activates [this gene product] [SIGNOR; PMID 34199813]
RPS27A+UBE2M complex activates [this gene product] [SIGNOR; PMID 34199813]
RPS27A+UBE2N complex activates [this gene product] [SIGNOR; PMID 34199813]
RPS27A+UBE2NL complex activates [this gene product] [SIGNOR; PMID 34199813]
RPS27A+UBE2Q1 complex activates [this gene product] [SIGNOR; PMID 34199813]
RPS27A+UBE2Q2 complex activates [this gene product] [SIGNOR; PMID 34199813]
RPS27A+UBE2R2 complex activates [this gene product] [SIGNOR; PMID 34199813]
RPS27A+UBE2S complex activates [this gene product] [SIGNOR; PMID 34199813]
RPS27A+UBE2T complex activates [this gene product] [SIGNOR; PMID 34199813]
RPS27A+UBE2U complex activates [this gene product] [SIGNOR; PMID 34199813]
RPS27A+UBE2V1 complex activates [this gene product] [SIGNOR; PMID 34199813]
RPS27A+UBE2V2 complex activates [this gene product] [SIGNOR; PMID 34199813]
RPS27A+UBE2W complex activates [this gene product] [SIGNOR; PMID 34199813]
RPS27A+UBE2Z complex activates [this gene product] [SIGNOR; PMID 34199813]
UBA52+UBE2A complex activates [this gene product] [SIGNOR; PMID 34199813]
UBA52+UBE2B complex activates [this gene product] [SIGNOR; PMID 34199813]
UBA52+UBE2C complex activates [this gene product] [SIGNOR; PMID 34199813]
UBA52+UBE2D1 complex activates [this gene product] [SIGNOR; PMID 34199813]
UBA52+UBE2D2 complex activates [this gene product] [SIGNOR; PMID 34199813]
UBA52+UBE2D3 complex activates [this gene product] [SIGNOR; PMID 34199813]
UBA52+UBE2D4 complex activates [this gene product] [SIGNOR; PMID 34199813]
UBA52+UBE2E1 complex activates [this gene product] [SIGNOR; PMID 34199813]
UBA52+UBE2E2 complex activates [this gene product] [SIGNOR; PMID 34199813]
UBA52+UBE2E3 complex activates [this gene product] [SIGNOR; PMID 34199813]
UBA52+UBE2G1 complex activates [this gene product] [SIGNOR; PMID 34199813]
UBA52+UBE2G2 complex activates [this gene product] [SIGNOR; PMID 34199813]
UBA52+UBE2H complex activates [this gene product] [SIGNOR; PMID 34199813]
UBA52+UBE2I complex activates [this gene product] [SIGNOR; PMID 34199813]
UBA52+UBE2J1 complex activates [this gene product] [SIGNOR; PMID 34199813]
UBA52+UBE2J2 complex activates [this gene product] [SIGNOR; PMID 34199813]
UBA52+UBE2K complex activates [this gene product] [SIGNOR; PMID 34199813]
UBA52+UBE2L3 complex activates [this gene product] [SIGNOR; PMID 34199813]
UBA52+UBE2L5 complex activates [this gene product] [SIGNOR; PMID 34199813]
UBA52+UBE2L6 complex activates [this gene product] [SIGNOR; PMID 34199813]
UBA52+UBE2M complex activates [this gene product] [SIGNOR; PMID 34199813]
UBA52+UBE2N complex activates [this gene product] [SIGNOR; PMID 34199813]
UBA52+UBE2NL complex activates [this gene product] [SIGNOR; PMID 34199813]
UBA52+UBE2Q1 complex activates [this gene product] [SIGNOR; PMID 34199813]
UBA52+UBE2Q2 complex activates [this gene product] [SIGNOR; PMID 34199813]
UBA52+UBE2R2 complex activates [this gene product] [SIGNOR; PMID 34199813]
UBA52+UBE2S complex activates [this gene product] [SIGNOR; PMID 34199813]
UBA52+UBE2T complex activates [this gene product] [SIGNOR; PMID 34199813]
UBA52+UBE2U complex activates [this gene product] [SIGNOR; PMID 34199813]
UBA52+UBE2V1 complex activates [this gene product] [SIGNOR; PMID 34199813]
UBA52+UBE2V2 complex activates [this gene product] [SIGNOR; PMID 34199813]
UBA52+UBE2W complex activates [this gene product] [SIGNOR; PMID 34199813]
UBA52+UBE2Z complex activates [this gene product] [SIGNOR; PMID 34199813]
UBB+UBE2A complex activates [this gene product] [SIGNOR; PMID 34199813]
UBB+UBE2B complex activates [this gene product] [SIGNOR; PMID 34199813]
UBB+UBE2C complex activates [this gene product] [SIGNOR; PMID 34199813]
UBB+UBE2D1 complex activates [this gene product] [SIGNOR; PMID 34199813]
UBB+UBE2D2 complex activates [this gene product] [SIGNOR; PMID 34199813]
UBB+UBE2D3 complex activates [this gene product] [SIGNOR; PMID 34199813]
UBB+UBE2D4 complex activates [this gene product] [SIGNOR; PMID 34199813]
UBB+UBE2E1 complex activates [this gene product] [SIGNOR; PMID 34199813]
UBB+UBE2E2 complex activates [this gene product] [SIGNOR; PMID 34199813]
UBB+UBE2E3 complex activates [this gene product] [SIGNOR; PMID 34199813]
UBB+UBE2G1 complex activates [this gene product] [SIGNOR; PMID 34199813]
UBB+UBE2G2 complex activates [this gene product] [SIGNOR; PMID 34199813]
UBB+UBE2H complex activates [this gene product] [SIGNOR; PMID 34199813]
UBB+UBE2I complex activates [this gene product] [SIGNOR; PMID 34199813]
UBB+UBE2J1 complex activates [this gene product] [SIGNOR; PMID 34199813]
UBB+UBE2J2 complex activates [this gene product] [SIGNOR; PMID 34199813]
UBB+UBE2K complex activates [this gene product] [SIGNOR; PMID 34199813]
UBB+UBE2L3 complex activates [this gene product] [SIGNOR; PMID 34199813]
UBB+UBE2L5 complex activates [this gene product] [SIGNOR; PMID 34199813]
UBB+UBE2L6 complex activates [this gene product] [SIGNOR; PMID 34199813]
UBB+UBE2M complex activates [this gene product] [SIGNOR; PMID 34199813]
UBB+UBE2N complex activates [this gene product] [SIGNOR; PMID 34199813]
UBB+UBE2NL complex activates [this gene product] [SIGNOR; PMID 34199813]
UBB+UBE2Q1 complex activates [this gene product] [SIGNOR; PMID 34199813]
UBB+UBE2Q2 complex activates [this gene product] [SIGNOR; PMID 34199813]
UBB+UBE2R2 complex activates [this gene product] [SIGNOR; PMID 34199813]
UBB+UBE2S complex activates [this gene product] [SIGNOR; PMID 34199813]
UBB+UBE2T complex activates [this gene product] [SIGNOR; PMID 34199813]
UBB+UBE2U complex activates [this gene product] [SIGNOR; PMID 34199813]
UBB+UBE2V1 complex activates [this gene product] [SIGNOR; PMID 34199813]
UBB+UBE2V2 complex activates [this gene product] [SIGNOR; PMID 34199813]
UBB+UBE2W complex activates [this gene product] [SIGNOR; PMID 34199813]
UBB+UBE2Z complex activates [this gene product] [SIGNOR; PMID 34199813]
UBC+UBE2A complex activates [this gene product] [SIGNOR; PMID 34199813]
UBC+UBE2B complex activates [this gene product] [SIGNOR; PMID 34199813]
UBC+UBE2C complex activates [this gene product] [SIGNOR; PMID 34199813]
UBC+UBE2D1 complex activates [this gene product] [SIGNOR; PMID 34199813]
UBC+UBE2D2 complex activates [this gene product] [SIGNOR; PMID 34199813]
UBC+UBE2D3 complex activates [this gene product] [SIGNOR; PMID 34199813]
UBC+UBE2D4 complex activates [this gene product] [SIGNOR; PMID 34199813]
UBC+UBE2E1 complex activates [this gene product] [SIGNOR; PMID 34199813]
UBC+UBE2E2 complex activates [this gene product] [SIGNOR; PMID 34199813]
UBC+UBE2E3 complex activates [this gene product] [SIGNOR; PMID 34199813]
UBC+UBE2G1 complex activates [this gene product] [SIGNOR; PMID 34199813]
UBC+UBE2G2 complex activates [this gene product] [SIGNOR; PMID 34199813]
UBC+UBE2H complex activates [this gene product] [SIGNOR; PMID 34199813]
UBC+UBE2I complex activates [this gene product] [SIGNOR; PMID 34199813]
UBC+UBE2J1 complex activates [this gene product] [SIGNOR; PMID 34199813]
UBC+UBE2J2 complex activates [this gene product] [SIGNOR; PMID 34199813]
UBC+UBE2K complex activates [this gene product] [SIGNOR; PMID 34199813]
UBC+UBE2L3 complex activates [this gene product] [SIGNOR; PMID 34199813]
UBC+UBE2L5 complex activates [this gene product] [SIGNOR; PMID 34199813]
UBC+UBE2L6 complex activates [this gene product] [SIGNOR; PMID 34199813]
UBC+UBE2M complex activates [this gene product] [SIGNOR; PMID 34199813]
UBC+UBE2N complex activates [this gene product] [SIGNOR; PMID 34199813]
UBC+UBE2NL complex activates [this gene product] [SIGNOR; PMID 34199813]
UBC+UBE2Q1 complex activates [this gene product] [SIGNOR; PMID 34199813]
UBC+UBE2Q2 complex activates [this gene product] [SIGNOR; PMID 34199813]
UBC+UBE2R2 complex activates [this gene product] [SIGNOR; PMID 34199813]
UBC+UBE2S complex activates [this gene product] [SIGNOR; PMID 34199813]
UBC+UBE2T complex activates [this gene product] [SIGNOR; PMID 34199813]
UBC+UBE2U complex activates [this gene product] [SIGNOR; PMID 34199813]
UBC+UBE2V1 complex activates [this gene product] [SIGNOR; PMID 34199813]
UBC+UBE2V2 complex activates [this gene product] [SIGNOR; PMID 34199813]
UBC+UBE2W complex activates [this gene product] [SIGNOR; PMID 34199813]
UBC+UBE2Z complex activates [this gene product] [SIGNOR; PMID 34199813]
AR (Androgen receptor) regulates transcription of [this gene product] [HTRIdb; PMID 20610535]

Intercellular roles and location: intracellular, transmembrane, transmembrane predicted

Target: HERC4
Identifier: Q5GLZ8
Protein name: Probable E3 ubiquitin-protein ligase HERC4